Pathway: phospholipid metabolism
Organism: Brucella suis (strain ATCC 23445 / NCTC 10510)

Class: Lipid metabolism

Member: Phosphate acyltransferase, gene plsX (BSUIS_A0810), UniProt B0CLA1, EC 2.3.1.274
  a fatty acyl-[ACP] + phosphate = an acyl phosphate + holo-[ACP] [RHEA:42292]
  Location: Cytoplasm
  Function: Catalyzes the reversible formation of acyl-phosphate (acyl-PO(4)) from acyl-[acyl-carrier-protein] (acyl-ACP). This enzyme utilizes acyl-ACP as fatty acyl donor, but not acyl-CoA.
  Evidence for the pathway: by sequence model
Member: Glycerol-3-phosphate acyltransferase, gene plsY (BSUIS_B0598), UniProt A9WYS0, EC 2.3.1.275
  an acyl phosphate + sn-glycerol 3-phosphate = a 1-acyl-sn-glycero-3-phosphate + phosphate [RHEA:34075]
  Location: Cell inner membrane; Multi-pass membrane protein
  Evidence for the pathway: by sequence model
